PLCD3
Organism: Homo sapiens
Identifier: Q8N3E9
Protein name: 1-phosphatidylinositol 4,5-bisphosphate phosphodiesterase delta-3

Regulation collected from pathway and interaction resources:
- FOXP3 (Forkhead box protein P3) regulates transcription of PLCD3 [HTRIdb; PMID 20554955]
- hsa-miR-34a targets the mRNA of PLCD3 [miRTarBase; PMID 37079115]
- Binding partners, no direction known: ITPR1 [KEGG, Wang]; PRKCA [KEGG, Wang]; SKIL [HPRD, SPIKE; PMID 15231748]

Intercellular roles and location: intracellular, receptor